# gga-miR-1620

Organism: Gallus gallus
Source: miRTarBase
Content: experimentally tested microRNA to target interactions; genes are those of the organism named

Repressed targets with strong evidence (1):
- SLC13A2 (solute carrier family 13 member 2): qRT-PCR, Fluorescence reporter assay; PMID 23100621
